Kinase or kinase group: MAPK group
Species: Oryctolagus cuniculus
Database: Phospho.ELM

Substrates and sites (1):
- P49139: T300 WIMQSTKVPQTPLHTSRXXXX; PMID 1327754
